ykoK regulon
Mycobacterium marinum M, RegPrecise 3

Biological process: Magnesium homeostasis
Effector: Magnesium ion, (Mg2+)
Regulator family: RF00380
Regulog: ykoK - Mycobacteriaceae
Regulator type: RNA regulatory element
Size: 3 genes in 2 operons
Method: comparative genomics reconstruction; positions are relative to the first gene's start codon

Regulated operons:
Operon MMAR_2348
  Element: AAGCACCTCGTTAGG... at -454 (score 140.3)
  MMAR_2348: Hypothetical protein
Operon MMAR_0314-COG1914
  Element: AAGCACCTCGGTAGG... at -468 (score 134.4)
  MMAR_0314: Hypothetical protein
  COG1914 (MMAR_0315): Divalent cation-transport integral membrane protein
